# CCNB1IP1
Type: protein
Organism: Homo sapiens
Identifier: Q9NPC3
Protein name: E3 ubiquitin-protein ligase CCNB1IP1

Curated causal relations that act on it:
Ub:E2 (complex: E2 conjugating enzyme, Ubiquitin) up-regulates the activity of CCNB1IP1 by ubiquitination.
  Evidence (PMID 34199813; Homo sapiens): The ubiquitination process is mediated sequentially by three classes of enzymes consisting of a Ub-activating enzyme E1, a Ub-conjugating enzyme E2, and a Ub ligase E3. Ub is first activated by E1 in an adenosine 5′-triphosphate (ATP)-dependent manner t